SBML model, repository sybila/biodivine-boolean-models: HIV-1 interactions with T Cell Signalling Pathway (part 3 of 4)

Publication: PMID 25431332

Motivation: Human immunodeficiency virus type 1 (HIV-1) hijacks host cellular processes to replicate within its host. Through interactions with host proteins, it perturbs and interrupts signaling pathways that alter key cellular functions. Although networks of viral–host interactions have been relatively well characterized, the dynamics of the perturbation process is poorly understood. Dynamic models of infection have the potential to provide insights into the HIV-1 host interaction. Results: We employed a logical signal flow network to model the dynamic interactions between HIV-1 proteins and key human signal transduction pathways necessary for activation of CD4+ T lymphocytes. We integrated viral–host interaction and host signal transduction data into a dynamic logical model comprised of 137 nodes (16 HIV-1 and 121 human proteins) and 336 interactions collected from the HIV-1 Human Interaction Database. The model reproduced expected patterns of T-cell activation, co-stimulation and co-inhibition. After simulations, we identified 26 host cell factors, including MAPK1&3, Ikkb-Ikky-Ikka and PKA, which contribute to the net activation or inhibition of viral proteins. Through in silico knockouts, the model identified a further nine host cell factors, including members of the PI3K signalling pathway that are essential to viral replication. Simulation results intersected with the findings of three siRNA gene knockout studies and identified potential drug targets. Our results demonstrate how viral infection causes the cell to lose control of its signalling system. Logical Boolean modelling therefore provides a useful approach for analysing the dynamics of host–viral interactions with potential applications for drug discovery.

- NOX4: symbol S_98; in cytosol; initial 0; levels 0-1. NADPH oxidase 4 UniProt ID: Q9NPH5 Gene Name: NOX4
- vif: symbol S_99; in cytosol; initial 0; levels 0-1. HIV-1 Viral Infectivity factor
- MAP3K7_TAK1: symbol S_100; in cytosol; initial 0; levels 0-1. mitogen-activated protein kinase kinase 7 UniProt ID: O43318 Gene Name: MAP3K7 Gene ID: 6885
- Cam: symbol S_101; in cytosol; initial 0; levels 0-1. Calmodulin calcium-binding messenger protein Uniprot ID: P62158
- RAF: symbol S_102; in cytosol; initial 0; levels 0-1. RAF1 = v-raf-1 murine leukemia viral oncogene homolog 1
- GSK3: symbol S_103; in cytosol; initial 0; levels 0-1. Glycogen synthase kinase 3 Either:
- vpr: symbol S_104; in cytosol; initial 0; levels 0-1. HIV-1 Viral protein R
- GRB2: symbol S_105; in cytosol; initial 0; levels 0-1. Growth factor receptor-bound protein 2 UniProt ID: P62993 Gene Name: GRB2 Gene ID: 2885
- MAP3K1_Mekk1: symbol S_106; in cytosol; initial 0; levels 0-1. mitogen-activated protein kinase kinase kinase 1, E3 ubiquitin protein ligase
- MAP2K4_Mkk4: symbol S_109; in cytosol; initial 0; levels 0-1. mitogen-activated protein kinase kinase 4 UniProt ID: P45985
- API: symbol S_110; in cytosol; initial 0; levels 0-1. Protein complex of JUN and FOS Transcription factor AP-1 (JUN) UniProt ID: P05412 Proto-oncogene c-Fos
- JUN: symbol S_111; in cytosol; initial 0; levels 0-1. Transcription factor AP-1, jun proto-oncogene UniProt ID: P05412 Gene Name: JUN Gene ID: 3725
- GRK: symbol S_112; in cytosol; initial 0; levels 0-1. G protein-coupled receptor kinase (unspecified)
- MAP3K14_NIK: symbol S_113; in cytosol; initial 0; levels 0-1. mitogen-activated protein kinase kinase kinase 14
- matrix: symbol S_114; in cytosol; initial 0; levels 0-1. HIV-1Matrix (p17) UniProt ID: P12493
- PTK2B_Pyk2: symbol S_115; in cytosol; initial 0; levels 0-1. PTK2B protein tyrosine kinase 2 beta UniProt ID: Q14289
- LCP2_SLP76: symbol S_116; in cytosol; initial 0; levels 0-1. lymphocyte cytosolic protein 2 (SH2 domain containing leukocyte protein of 76kDa)
- GAB2: symbol S_117; in cytosol; initial 0; levels 0-1. GRB2-associated-binding protein 2 UniProt ID: Q9UQC2
- SOS: symbol S_118; in cytosol; initial 0; levels 0-1. SOS1 = son of sevenless homolog 1 (Drosophila) UniProt ID: Q07889 Gene Name: SOS1
- PKA: symbol S_119; in cytosol; initial 0; levels 0-1. Protein kinase A UniProt ID: P12370
- PTEN: symbol S_120; in cytosol; initial 0; levels 0-1. PTEN = phosphatase and tensin homolog UniProt ID: P60484 Gene Name: PTEN Gene ID: 5
- TCR: symbol S_121; in cytosol; initial 0; levels 0-1. Zeta-chain (TCR) associated protein kinase 70kDa [Homo sapiens(human)]
- VAV1: symbol S_122; in cytosol; initial 0; levels 0-1. Proto-oncogene vav UniProt ID: P15498
- ABL: symbol S_123; in cytosol; initial 0; levels 0-1. c-abl oncogene 1, non-receptor tyrosine kinase UniProt ID: P
- PTPN6_SHP1: symbol S_124; in cytosol; initial 0; levels 0-1. protein tyrosine phosphatase, non-receptor type 6
- MAPK8_JNK: symbol S_126; in cytosol; initial 0; levels 0-1. mitogen-activated protein kinase 8&9 UniProt ID: P45983
- DAG: symbol S_127; in cytosol; initial 0; levels 0-1. Diacylglycerol PubChem ID: 6026790
- PLCB: symbol S_128; in cytosol; initial 0; levels 0-1. phospholipase C, beta
- in: symbol S_129; in cytosol; initial 0; levels 0-1. HIV-1 Integrase For more info: http://www.ncbi.nlm.nih.gov/mesh/67118333
- FOXO3: symbol S_130; in cytosol; initial 0; levels 0-1. forkhead box O3 UniProt ID: O43524 Gene Name: FOXO3 Gene ID: 2309
- MAP4K1_Hpk1: symbol S_131; in cytosol; initial 0; levels 0-1. mitogen-activated protein kinase kinase kinase kinase 1 UniProt ID: Q929
- ROCK: symbol S_132; in cytosol; initial 0; levels 0-1. Rho-associated, coiled-coil containing protein kinase (ROCK
- nucleocapsid: symbol S_133; in cytosol; initial 0; levels 0-1. HIV-1Nuclecapsid
- CBLB: symbol S_134; in cytosol; initial 0; levels 0-1. E3 ubiquitin-protein ligase CBL-B UniProt ID: Q13191 Gene Name: CBLB Gene ID: 868
- RASGRP1: symbol S_135; in cytosol; initial 0; levels 0-1. RAS guanyl-releasing protein 1 UniPro
- SHC: symbol S_136; in cytosol; initial 0; levels 0-1. SHC (Src homology 2 domain containing) transforming protein (SHC1)
- MAP2K7_MKK7: symbol S_137; in cytosol; initial 0; levels 0-1. mitogen-activated protein kinase kinase 7 UniProt ID: O14733
- NFKB: symbol S_138; in cytosol; initial 0; levels 0-1. nuclear factor of kappa light polypeptide gene enhancer in B-cells 1 & RELA

Logical rules
- BCL2L1: level 1 if not (S_14 = 1); otherwise 0
   inputs: BAD (inhibits)
   BAD inhibits BCL2L1 [1, 2, 3]
- P_REX1: level 1 if S_47 = 1 and S_86 = 1; otherwise 0
   inputs: PIP3 (activates), PKA (inhibits), Gby (activates)
   PIP3 in conjunction with Gby positively regulate P_REX1 [1, 2]. PKA inhibits P_REX1 [1, 2].
- protease: level 1 if not (S_53 = 1 or S_11 = 1 or S_21 = 1); otherwise 0
   inputs: PKCth (inhibits), PKCB_D (inhibits), PRKCZ (inhibits)
   PKCth negatively regulates protease [1, 2]. PRKCZ negatively regulates protease [1, 2]. PKCB_D negatively regulates protease [1, 2].
- Src: level 1 if S_115 = 1 or S_75 = 1; otherwise 0
   inputs: vif (inhibits), PTK2B_Pyk2 (activates), Gai (activates), nef (inhibits)
   PTK2B_Pyk2 activates Src [1, 2]. Gai activates Src [1, 3, 4, 5]. Nef inhibits Src [1, 6, 7, 8]. Vif inhibits Src [1, 9].
- STAT: level 1 if S_69 = 1 or S_79 = 1; otherwise 0
   inputs: tat (activates), JAK3 (activates)
   JAK3 positively regulates STAT[1, 2, 3]. Tat positively regulates STAT [1, 4, 5, 6].
- RAC: level 1 if S_122 = 1 or S_52 = 1 or S_26 = 1 or S_2 = 1; otherwise 0
   inputs: DOCK2_CRK_ELMO1 (activates), P_REX1 (activates), VAV1 (activates), PRKCZPar3Tiam1 (activates)
   VAV1 activates RAC [1, 2, 3]. PRKCZPar3Tiam1 activates RAC [1, 4, 5]. DOCK2_CRK_ELMO1 activates RAC [1, 6, 7]. P_REX1 activates RAC [1, 8, 9].
- DNA: level 1 if S_104 = 1 and S_138 = 1 or S_39 = 1 or S_110 = 1 and S_39 = 1 or S_130 = 1 and S_39 = 1 or S_138 = 1 or S_5 = 1; otherwise 0
   inputs: NFKB (activates), STAT (activates), API (activates), FOXO3 (activates), vpr (activates), NFAT (activates)
   NFAT in conjunction with either API or FOXO3 positively regulate DNA [1, 2, 3]. NFKB positively regulates DNA [1, 4]. NFAT also independently positively regulates DNA [1, 5]. STAT positively regulates DNA [1, 6, 7]. Vpr in conjunction with NFKB positively regulate DNA [1, 8].
- MAPK14_p38: level 1 if S_18 = 1 or S_37 = 1; otherwise 0
   inputs: GADD45 (inhibits), DLGH1 (activates), ZAP70 (activates)
   Gadd45 inhibits the zap70 mediated activation of p38 [1, 2]. DLGH1 activates MAPK14_p38 [1, 3].
- RAP: level 1 if S_70 = 1; otherwise 0
   inputs: RASGRP2 (activates)
   RASGRP2 positively regulates RAP [1, 2].
- CREB: level 1 if S_27 = 1; otherwise 0
   inputs: RPS6KA1_RSK (activates)
   RPS6KA1_RSK positively regulate CREB [1, 2].
- PKCB_D: level 1 if S_122 = 1 and S_96 = 1 and S_127 = 1 or S_61 = 1 and S_96 = 1 and S_127 = 1 or S_29 = 1; otherwise 0
   inputs: VAV3 (activates), PDPK1 (activates), VAV1 (activates), DAG (activates), gp41 (inhibits), gp160 (activates)
   DAG in conjunction with PDPK1 and either VAV1 or VAV3 positively regulate PKCB_D [1, 2, 3]. Gp160 positively regulates PKCB_D [1, 4]. Gp41 inhibits PKCB_D [1, 5].
- MAP2K1_2_MEK1_2: level 1 if S_102 = 1; otherwise 0
   inputs: RAF (activates)
   RAF activates MAP2K1_2_MEK1_2 [1, 2]
- CDC42: level 1 if S_122 = 1 or S_9 = 1; otherwise 0
   inputs: VAV1 (activates), RAP (activates)
   VAV1 activates CDC42 [1, 2, 3]. RAP activates CDC42 [1, 4].
- BAD: level 1 if S_43 = 1 and S_77 = 1 and S_89 = 1 and not (S_36 = 1 or S_89 = 1); otherwise 0
   inputs: PI3K (activates), PAK (dual effect), nef (activates), AKT (inhibits)
   AKT inhibits bad [1, 2]. PAK inhibits BAD [1, 3]. Nef and PAK and PI3K positively regulate, while AKT negatively regulates BAD [1, 4].
- rev: level 1 if S_76 = 1; otherwise 0
   inputs: MAPK1_3_Erk (activates), IKB (inhibits)
   MAPK1_3_Erk positively regulates rev [1, 4]. IKB negatively regulates rev [1, 2, 3].
- ITK: level 1 if S_74 = 1 and S_24 = 1 or S_47 = 1 and S_116 = 1 and S_37 = 1; otherwise 0
   inputs: LCK (activates), PIP3 (activates), LCP2_SLP76 (activates), ZAP70 (activates), CD28 (activates)
   LCP2_SLP76 in conjunction with PIP3 and ZAP70 positively regulate ITK [1, 2, 3]. CD28 in conjunction with LCK positively regulate ITK [1, 4, 5, 6].